hypocrellin B
Danio rerio, Comparative Toxicogenomics Database, MeSH C064522

Effects on cell and tissue processes:
- hypocrellin B results in decreased embryo development, in Embryo, Nonmammalian (PMID 22560901)
